Pathway figure: Autophagy pathway including the convergence of the endocytic pathway
Paper: Canonical and Noncanonical Autophagy as Potential Targets for COVID-19. Melissa Bello-Perez, et al. Cells. 2020 Jul;9(7):1619. PMC7408018, Figure 1
Text mining of the figure suggests these Homo sapiens genes: MTOR, ULK1, ATG16L1, ATG13, RB1CC1, ATG12, ATG101, ATG14, PIK3C3, PIK3R4, LAMP2

Caption: Diagram of the autophagy pathway including the convergence of the endocytic pathway. Autophagy is regulated by three protein complexes: ULK1, comprising of ULK1, ATG13, RB1CC1/FIP200 and ATG101; class III PtdIns3K, comprising of ATG14, BECN1, PIK3R4/VPS15 and PIK3C3/VPS34 and ATG16L1, comprising of ATG16L1, ATG5 and ATG12. Under starvation conditions, MTOR is inactivated allowing ULK1 complex formation, and activation of the PtdIns3K, which creates the PtdIns3P-rich regions on the surface of the omegasome. WIPI proteins recognize these domains and recruit the ATG16L1 complex, which facilitates lipidation of LC3-I to form LC3-II. Receptors such as SQSTM1/p62 bind to ubiquitinated cargo and LC3-II to facilitate selective autophagy. Cytoplasmic cargo includes damaged mitochondria, organelles, proteins, nucleic acids, intracellular bacteria, etc. Expansion of the phagophore through membrane addition sequesters a portion of the cytoplasm and upon closure forms the autophagosome. These autophagosomes are decorated with RAB7, which leads to the fusion with lysosomes to form the autolysosomes, where the cargo is degraded. The endocytic pathway (used by some viruses) and autophagy converge, resulting in the formation of an amphisome, which also fuses with lysosomes to form autolysosomes. The pink color indicates acidic compartments. Abbreviations: AMPK, AMP activated protein kinase; BCL2, BCL2 apoptosis regulator; BECN1, beclin 1; LAMP2, lysosomal associated membrane protein 2; MAP1LC3/LC3, microtubule associated protein 1 light chain 3; MTOR, mechanistic target of rapamycin kinase; PE, phosphoethanolamine; PIK3C3/VPS34, phosphatidylinositol 3-kinase catalytic subunit type 3; PIK3R4/VPS15, phosphoinositide-3-kinase regulatory subunit 4; PtdIns3K, phosphatidylinositol 3-kinase; Ptdins3P, phosphatidylinositol-3-phosphate; PTK2/FAK, protein tyrosine kinase 2; RAB7, RAB7, member RAS oncogene family; RB1CC1/FIP200, RB inducible coiled-coil 1; SQSTM1/p62, sequestosome 1; ULK1, unc-51 like autophagy activating kinase 1; WIPI1/2, WD repeat domain, phosphoinositide interacting 1/2; ZFYVE1/DFCP1, zinc finger FYVE-type containing 1.
